A KEGG ortholog group

Diseases:
Heart and brain malformation syndrome (H02364)
Neurodevelopmental disorder with dysmorphic facies (H02535)

Functional classification:
KEGG Orthology (KO) > Brite Hierarchies > Protein families: genetic information processing > Messenger RNA biogenesis
Messenger RNA biogenesis > Eukaryotic type > mRNA surveillance and transport factors > Surveillance factors > Other surveillance factors

The ortholog described above: protein SMG9
KEGG ortholog K18735
Symbol: SMG9

Genes in model organisms:
Homo sapiens (human): SMG9
Mus musculus (house mouse): Smg9
Drosophila melanogaster (fruit fly): CG3857
Caenorhabditis elegans (nematode): smg-9
Rattus norvegicus (rat): Smg9
Danio rerio (zebrafish): smg9
Oryza sativa japonica (Japanese rice): 4339915

References:
Yamashita A et al. SMG-8 and SMG-9, two novel subunits of the SMG-1 complex, regulate remodeling of the mRNA surveillance complex during nonsense-mediated mRNA decay. Genes Dev 23:1091-105 (2009) doi:10.1101/gad.1767209
